Relations of Homo sapiens SEC16A in PhosphoSitePlus, through Pathway Commons

SEC16A has its phosphorylation controlled by MAPK3 [PMID 15302935, 18669648, 19651622, 20071362, 20548102, 21552520 and 15 more]; ULK1 [PMID 27203176]; ULK2 [PMID 27203176].